ENO1
Organism: Homo sapiens
Identifier: P06733
Protein name: Alpha-enolase

Regulation collected from pathway and interaction resources:
1. SRC (Proto-oncogene tyrosine-protein kinase Src) activates ENO1 [BEL-Large-Corpus, HINT, HPRD, PhosphoSite, SIGNOR, iPTMnet, phosphoELM; PMID 11078745, 15456896, 16609991, 17525734, 15592455, 15951569, 8578591, 96108162, 15212693, 24841372, 7629021]
2. ABL1 (Tyrosine-protein kinase ABL1) acts on ENO1 [SPIKE; PMID 20841568, 6330085]
3. ARNT+HIF1A complex activates ENO1 [SPIKE; PMID 14517667, 8955077]
4. MAP3K7 (Mitogen-activated protein kinase kinase kinase 7) acts on ENO1 [PhosphoPoint, SPIKE; PMID 14743216, 17145710]
5. RIPK2 (Receptor-interacting serine/threonine-protein kinase 2) acts on ENO1 [PhosphoPoint, SPIKE; PMID 14743216, 17145710]
6. APOB (Apolipoprotein B-100) acts on ENO1 [ICELLNET, connectomeDB2020; PMID 29997113]
7. CASP1 (Caspase-1) inhibits ENO1 [SPIKE; PMID 17959595]
8. MYC (Myc proto-oncogene protein) activates ENO1 [SPIKE, Wang; PMID 17093053]
9. ULK1 (Serine/threonine-protein kinase ULK1) inhibits ENO1 [PhosphoSite, SIGNOR; PMID 27153534]
10. ULK2 (Serine/threonine-protein kinase ULK2) inhibits ENO1 [SIGNOR; PMID 27153534]
11. Signalling regulators without a cited paper, each activates ENO1: ARNT, FGR, HIF1A, MAX, PRKCI, WEE1 [Wang]; GRK5, RPS6KA4, STK17A, YES1 [PhosphoNetworks, Wang]
12. MYC (Myc proto-oncogene protein) induces transcription of ENO1 [DoRothEA-A, ENCODE-proximal, HOCOMOCO, HTRI, HTRIdb, JASPAR, RegNetwork, SIGNOR, TFactS, TRED, DoRothEA confidence A; PMID 10823814, 11085504, 12695333, 1451920411085504, 1451920411983916]
13. HIF1A (Hypoxia-inducible factor 1-alpha) induces transcription of ENO1 [ARACNe-GTEx, DoRothEA-A, GOA, HTRIdb, KEGG, PAZAR, RegNetwork, TFactS, TFe, TRED, TRRUST, DoRothEA confidence A; PMID 15459207, 19828020, 8955077]
14. ARNT (Aryl hydrocarbon receptor nuclear translocator) regulates transcription of ENO1 [HOCOMOCO, KEGG, PAZAR, DoRothEA confidence C; PMID 8089148, 8955077]
15. EPAS1 (Endothelial PAS domain-containing protein 1) induces transcription of ENO1 [GEREDB, HOCOMOCO, PAZAR, DoRothEA confidence C; PMID 18423372, 20061373]
16. AR (Androgen receptor) regulates transcription of ENO1 [HTRIdb; PMID 20610535]
17. FOXP3 (Forkhead box protein P3) regulates transcription of ENO1 [HTRIdb; PMID 20554955]
18. SMARCA4 (SWI/SNF-related matrix-associated actin-dependent regulator of chromatin subfamily A member 4) regulates transcription of ENO1 [ENCODE-proximal, PAZAR; PMID 19505939]
19. hsa-miR-330-5p targets the mRNA of ENO1 [miRTarBase; PMID 33176280]
20. Small molecules without a cited paper, each acts on ENO1: 71731823 [CancerDrugsDB]
21. Phosphorylation at Tyr44 by SRC [BEL-Large-Corpus, HPRD, KEA, PhosphoSite, SIGNOR, phosphoELM; PMID 15592455, 15951569, 8578591, 96108162, 15212693, 24841372, 7629021]
22. Phosphorylation at Ser115 by ULK1 [PhosphoSite, SIGNOR; PMID 27153534]; ULK2 [SIGNOR; PMID 27153534]
23. Phosphorylation at Ser282 by ULK1 [PhosphoSite, SIGNOR; PMID 27153534]; ULK2 [SIGNOR; PMID 27153534]
24. Binding partners, no direction known: AGTPBP1 [HPRD, SPIKE; PMID 16713569]; ENO2 [HINT, IntAct; PMID 33961781, 35271311]; PLG [HPRD, SPIKE; PMID 11169399, 16713569]; TRAPPC2 [Lit-BM-17, SPIKE; PMID 11134351, 23414517, 16713569]; TRAPPC2B [HINT, Lit-BM-17; PMID 11134351]; YWHAZ [DOMINO, HINT, HPRD, IntAct, Lit-BM-17, SPIKE; PMID 15324660, 15161933, 23414517]

Intercellular roles and location: cell surface, extracellular, intracellular, plasma membrane, receptor
NetPath pathways: Epidermal growth factor receptor (EGFR); Notch